scinla (ZFIN:ZDB-GENE-030131-2005)
Organism: Danio rerio
Type: Gene Ontology causal activity model

Annotated activities:
- scinla acts causally upstream of or within brain development [mutant phenotype: PMID 15642334]
- scinla acts causally upstream of or within central nervous system development [mutant phenotype: PMID 19681161]
- scinla acts causally upstream of or within eye development [mutant phenotype: PMID 15642334]
- scinla acts causally upstream of or within dorsal/ventral pattern formation [mutant phenotype: PMID 15642334]